# D-amino acid dehydrogenase (quinone)
EC 1.4.5.1
Class: Oxidoreductases > Acting on the CH-NH2 group of donors > With a quinone or other compound as acceptor
Systematic name: D-amino acid:quinone oxidoreductase (deaminating)
Also called: DadA

## Reaction
  a D-amino acid + H2O + a quinone = a 2-oxo carboxylate + NH3 + a quinol

## Reactions in KEGG
  D-Phenylalanine + H2O + Quinone <=> Phenylpyruvate + Ammonia + Hydroquinone (R01374)
  D-Amino acid + H2O + Quinone <=> 2-Oxo acid + Ammonia + Hydroquinone (R09493)

## Substrates
  D-amino acid; H2O; quinone

## Products
  2-oxo carboxylate; NH3; quinol

## Pathways
  Phenylalanine metabolism (map00360)
  D-Amino acid metabolism (map00470)
  Metabolic pathways (map01100)

## Comment
  An iron-sulfur flavoprotein (FAD). The enzyme from the bacterium Helicobacter pylori is highly specific for D-proline, while the enzyme from the bacterium Escherichia coli B is most active with D-alanine, D-phenylalanine and D-methionine. This enzyme may be the same as EC 1.4.99.6.

## Orthologs
  D-amino-acid dehydrogenase (dadA, K00285): E. coli dadA

## History
  EC 1.4.5.1 created 2010

## References
  Olsiewski PJ et al. Purification and properties of D-amino acid dehydrogenase, an inducible membrane-bound iron-sulfur flavoenzyme from Escherichia coli B. J Biol Chem 255:4487-94 (1980) PMID:6102989
  Tanigawa M et al. D-Amino acid dehydrogenase from Helicobacter pylori NCTC 11637. Amino Acids 38:247-55 (2010) PMID:19212808
